YHR173C (SGD:S000001216)
GO-CAM causal activity model. Organism: Saccharomyces cerevisiae S288C.

Annotated activities:
- YHR173C has no recorded molecular function [GO_REF:0000015]
- YHR173C has no recorded biological process [GO_REF:0000015]
Other statements:
- YHR173C (located in fungal-type vacuole) [PMID 26928762]